Pathway figure: EP3 mediated signaling (adapted with kind permission from O’callaghan, G.; Houston, A.; 2015; reference [])
Paper: EP4 as a Therapeutic Target for Aggressive Human Breast Cancer. Mousumi Majumder, et al. Int J Mol Sci. 2018 Apr;19(4):1019. PMC5979567, Figure 6

Caption: EP3 mediated signaling (adapted with kind permission from O’callaghan, G.; Houston, A.; 2015; reference []). EP3 has multiple isoforms, most of which are coupled with the inhibitory G-protein Gi that acts by inhibiting AC-cAMP-PKA pathway. Those coupled with Gs stimulate AC-cAMP-PKA pathway. Those coupled with G12/13 are involved in Rho family GTPase signaling utilized in cell migration by cytoskeleton remodeling.
